EC 3.1.1.51: phorbol-diester hydrolase (BRENDA)
Reaction: phorbol 12,13-dibutanoate + H2O = phorbol 13-butanoate + Butanoate
Class: Hydrolases > Acting on ester bonds > Carboxylic-ester hydrolases
Synonyms: More, diacylphorbate 12-hydrolase, phorbol-12,13-diester 12-ester hydrolase, PDE74H

Protein in Mus musculus: studied in [Shoyab 1981, Kadner 1985]
Substrates and products in Mus musculus: phorbol 12,13-dibutanoate + H2O -> phorbol 13-butanoate + butanoate [Shoyab 1981]; phorbol 12,13-dibutanoate + H2O -> phorbol 13-butanoate + butanoate (4beta-phorbol-12beta,13alpha-dibutanoate) [Kadner 1985]
Inhibitors (-) in Mus musculus: not inhibited by MnCl2, MgCl2, CoCl2 [Shoyab 1981]; NaF [Shoyab 1981, Kadner 1985]; Phenylmethylsulfonylfluoride [Shoyab 1981, Kadner 1985]; ZnCl2 [Shoyab 1981]; Sarkosyl [Kadner 1985]
Localisation in Mus musculus: cytosol [Shoyab 1981]
Source tissue in Mus musculus: liver [Shoyab 1981]
Subunits in Mus musculus: monomer (1 * 60000, SDS-PAGE under reducing and non-reducing conditions) [Shoyab 1981]
Molecular weight in Mus musculus: 60000 Da (gel filtration) [Shoyab 1981]; 56000 Da (gel filtration) [Kadner 1985]
pH optimum in Mus musculus: 7.5-8.5 [Shoyab 1981]
Temperature optimum in Mus musculus: 40 °C [Shoyab 1981]
pH stability in Mus musculus: acid-labile [Shoyab 1981]
Thermal stability in Mus musculus: heat-labile [Shoyab 1981]
Storage in Mus musculus: -70°C, 5 months, no loss of activity [Shoyab 1981]
Application in Mus musculus: medicine (the enzyme may prevent tumor promotion by phorbol diesters in skin) [Kadner 1985]
Names used in Mus musculus: esterase 1 immunologically identical with phorboldiester hydrolase [Kadner 1985]

Protein in Cavia porcellus / Mesocricetus auratus / Oryctolagus cuniculus / Rattus norvegicus: studied in [Shoyab 1982]
Substrates and products in Cavia porcellus / Mesocricetus auratus / Oryctolagus cuniculus / Rattus norvegicus: phorbol 12,13-dibutanoate + H2O -> phorbol 13-butanoate + butanoate [Shoyab 1982]
Source tissue in Cavia porcellus / Mesocricetus auratus / Oryctolagus cuniculus / Rattus norvegicus: skin [Shoyab 1982]

References:
[Shoyab 1981] Shoyab, M.; Warren, T.C.; Torado, G.L. Isolation and characterization of an ester hydrolase active on phorbol diesters from murine liver (1981), J. Biol. Chem., 256, 12529-12534.
[Shoyab 1982] Shoyab, M.; Warren, T.C.; Torado, G.J. Phorbol-12,13-diester 12-ester hydrolase may prevent tumour promotion by phorbol diesters in skin (1982), Nature, 295, 152-154.
[Kadner 1985] Kadner, S.S.; Katz, J.; Levitz, M.; Finlay, T.H. The 65-kDa phorbol-diester hydrolase in mouse plasma is esterase 1 and is immunologically distinct from the 56-kDa phorbol-diester hydrolase in mouse liver (1985), J. Biol. Chem., 260, 15604-15609.